dodecan-1-ol + reduced [NADPH--hemoprotein reductase] + O2 = 1,10-dodecanediol + oxidized [NADPH--hemoprotein reductase] + H2O + H(+)
Rhea reaction RHEA:76787

Left side:
- dodecan-1-ol: CHEBI:28878; formula C12H26O, charge 0; SMILES CCCCCCCCCCCCO
- reduced [NADPH--hemoprotein reductase]: GENERIC:11964; reactive part FMNH2 (CHEBI:57618)
- O2 [dioxygen]: CHEBI:15379; formula O2, charge 0; SMILES O=O
Right side:
- 1,10-dodecanediol: CHEBI:195447; formula C12H26O2, charge 0; SMILES CCC(O)CCCCCCCCCO
- oxidized [NADPH--hemoprotein reductase]: GENERIC:11965; reactive part FMN (CHEBI:58210)
- H2O [water]: CHEBI:15377; formula H2O, charge 0; SMILES O
- H(+) [hydron]: CHEBI:15378; formula H, charge 1; SMILES [H+]
Reaction SMILES (left to right): CCCCCCCCCCCCO.CC1=C(C)C=C2C(=C1)NC1=C(NC(=O)NC1=O)N2C[C@H](O)[C@H](O)[C@H](O)COP(=O)([O-])[O-].O=O>>CCC(O)CCCCCCCCCO.CC1=C(C)C=C2C(=C1)/N=C1/C(=O)[N-]C(=O)N=C1N2C[C@H](O)[C@H](O)[C@H](O)COP(=O)([O-])[O-].[H]O[H].[H+]
Status: approved, chemically balanced.

Enzymes curated in Swiss-Prot (5 proteins, 5 organisms):
- Hypocrea virens (strain Gv29-8 / FGSC 10586) (Gliocladium virens) (Trichoderma virens): CYP505P1, Self-sufficient cytochrome P450 monooxygenase CYP505P1 (G9MLG2; physiological direction left-to-right; experimental; PMID:36607403)
- Oryctolagus cuniculus (Rabbit): CYP4B1, Cytochrome P450 4B1 (P15128; physiological direction left-to-right; experimental; PMID:31801692)
- Homo sapiens (Human): CYP4B1, Cytochrome P450 4B1 (P13584; physiological direction left-to-right; by similarity)
- Mus musculus (Mouse): Cyp4b1, Cytochrome P450 4B1 (Q64462; physiological direction left-to-right; by similarity)
- Rattus norvegicus (Rat): Cyp4b1, Cytochrome P450 4B1 (P15129; physiological direction left-to-right; by similarity)

Literature: PMID:36607403
